Regulon: FadP regulon
Organism: Ralstonia pickettii 12J
Source: RegPrecise 3
Regulator type: Transcription factor
Size: 28 genes in 11 operons
Method: comparative genomics reconstruction; positions are relative to the first gene's start codon
Biological process: Fatty acid degradation
Regulator family: TetR
Regulator locus tag: Rpic_0347
Regulog: FadP - Ralstonia

Regulated operons:
Operon etfD
  Site: TCGAACGATCGTTCAG at -121 (score 5.2)
  etfD (Rpic_1986): Electron transfer flavoprotein-ubiquinone oxidoreductase (EC 1.5.5.1)
Operon etfB-etfA-acdH2
  Site: TAGCACGACCGTTCGG at -96 (score 5.1)
  etfB (Rpic_0793): Electron transfer flavoprotein, beta subunit
  etfA (Rpic_0794): Electron transfer flavoprotein alpha subunit
  acdH2 (Rpic_0795): Acyl-CoA dehydrogenase (EC 1.3.99.3)
Operon fadP-acdH-acdB-acdA
  Site: TTGAACGACCGTTCGA at -136 (score 5.6)
  fadP (Rpic_0347): Predicted transcriptional regulator for fatty acid degradation FadP, TetR family
  acdH (Rpic_0348): Acyl-CoA dehydrogenase (EC 1.3.99.3)
  acdB (Rpic_0349): Enoyl-CoA hydratase (EC 4.2.1.17) / 3,2-trans-enoyl-CoA isomerase (EC 5.3.3.8) / 3-hydroxyacyl-CoA dehydrogenase (EC 1.1.1.35)
  acdA (Rpic_0350): 3-ketoacyl-CoA thiolase (EC 2.3.1.16) @ Acetyl-CoA acetyltransferase (EC 2.3.1.9)
Operon fadD2
  Site: TAGAACGATCGTTCGG at -60 (score 5.4)
  fadD2 (Rpic_0727): Long-chain-fatty-acid--CoA ligase (EC 6.2.1.3)
Operon RSc1772-Rsc1773-Rsc1774
  Site: TAGAACGATCGTTCAG at -27 (score 5.3)
  RSc1772 (Rpic_1434): Alpha/beta hydrolase fold-3 domain protein
  Rsc1773 (Rpic_1433): putative 4-hydroxybenzoyl-CoA thioesterase
  Rsc1774 (Rpic_1432): GCN5-related N-acetyltransferase
Operon fadB-pncA-fadA
  Site: TTGAACGACCGTGCTA at -141 (score 5.5)
  fadB (Rpic_1447): Enoyl-CoA hydratase (EC 4.2.1.17) / Delta(3)-cis-delta(2)-trans-enoyl-CoA isomerase (EC 5.3.3.8) / 3-hydroxyacyl-CoA dehydrogenase (EC 1.1.1.35) / 3-hydroxybutyryl-CoA epimerase (EC 5.1.2.3)
  pncA (Rpic_1446): Nicotinamidase (EC 3.5.1.19)
  fadA (Rpic_1445): 3-ketoacyl-CoA thiolase (EC 2.3.1.16)
Operon paaH1-paaG4-BPSL1236-BPSL1235
  Site: TCGCACGCTCGTGCTA at -53 (score 4.9)
  paaH1 (Rpic_2168): 3-hydroxybutyryl-CoA dehydrogenase, phenylacetic acid degradation
  paaG4 (Rpic_2169): Enoyl-CoA hydratase (EC 4.2.1.17)
  BPSL1236 (Rpic_2170): Putative phosphoglycerate mutase
  BPSL1235 (Rpic_2171): Phosphotransferase enzyme family protein
Operon fadD1
  Site: ACGAACGACCATTCGA at -46 (score 4.8)
  fadD1 (Rpic_3104): Long-chain-fatty-acid--CoA ligase (EC 6.2.1.3)
Operon RSc2046-acdQ-acdP-maoC-echI
  Sites: GCGAACGGTCGTGCGA at -85 (score 5.1); TAGCACGACCGTTCAC at -63 (score 5.2)
  RSc2046 (Rpic_2198): conserved hypothetical protein, DUF1178
  acdQ (Rpic_2197): Acyl-CoA dehydrogenase (EC 1.3.99.-)
  acdP (Rpic_2196): acyl-CoA dehydrogenase domain protein
  maoC (Rpic_2195): Putative (R)-specific enoyl-CoA hydratase, MaoC- like
  echI (Rpic_2194): MaoC domain protein dehydratase
Operon bktB-RSc1638
  Site: GCGAACGGTCGTGCGT at -59 (score 4.7)
  bktB (Rpic_1910): 3-ketoacyl-CoA thiolase (EC 2.3.1.16)
  RSc1638 (Rpic_1909): hypothetical protein
Operon alkK
  Site: TAGAACGGTTGTTCAG at -34 (score 4.6)
  alkK (Rpic_1455): Medium-chain-fatty-acid-CoA ligase
